Curated lipid reactions of one Homo sapiens enzyme (SwissLipids):

- 1-(9Z-octadecenoyl)-sn-glycero-3-phosphate + (9Z)-octadecenoyl-CoA => CoA + 1,2-di-(9Z-octadecenoyl)-sn-glycero-3-phosphate [RHEA:37132]
- hexadecanoyl-CoA + 1-(9Z-octadecenoyl)-sn-glycero-3-phosphate => 1-(9Z-octadecenoyl)-2-hexadecanoyl-sn-glycero-3-phosphate + CoA [RHEA:37144]
- 1-(9Z-octadecenoyl)-sn-glycero-3-phosphate + (9Z,12Z)-octadecadienoyl-CoA => CoA + 1-(9Z-octadecenoyl)-2-(9Z,12Z-octadecadienoyl)-sn-glycero-3-phosphate [RHEA:37160]
- 1-(9Z-octadecenoyl)-sn-glycero-3-phosphate + (5Z,8Z,11Z,14Z)-eicosatetraenoyl-CoA => 1-(9Z-octadecenoyl)-2-(5Z,8Z,11Z,14Z-eicosatetraenoyl)-sn-glycero-3-phosphate + CoA [RHEA:37444]
- 2 1-(9Z)-octadecenoylglycerol => glycerol + 1,2-dioleoylglycerol [RHEA:38324]
- 1-(9Z)-octadecenoylglycerol + 1,2-dioleoylglycerol => 1,2,3-tri-(9Z-octadecenoyl)-sn-glycerol + glycerol [RHEA:38328]
- 1,3-di-(9Z-octadecenoyl)-sn-glycerol + 1-(9Z)-octadecenoylglycerol => glycerol + 1,2,3-tri-(9Z-octadecenoyl)-sn-glycerol [RHEA:38332]
- H2O + 1,2,3-tri-(9Z-octadecenoyl)-sn-glycerol => 1,3-di-(9Z-octadecenoyl)-sn-glycerol + (9Z)-octadecenoate + H+ [RHEA:38388]
- H2O + Triacylglycerol => H+ + Diacylglycerol + Fatty acids [RHEA:12045]

Together, these records describe PNPLA3 (1-acylglycerol-3-phosphate O-acyltransferase PNPLA3, Q9NST1), Homo sapiens.